3,4,3',4'-tetrachlorobiphenyl
Boaedon fuliginosus, Comparative Toxicogenomics Database, MeSH C028451

3,4,3',4'-tetrachlorobiphenyl results in increased activity of protein:
- CYP1A (PMID 16519311)
